ModelSEED biochemistry: EC 3.6.3 (part 3 of 11)

925 reactions.

H2O [inside] + ATP [inside] + 1-(13Z,16Z-docosadienoyl)-2-(9Z,12Z,15Z-octadecatrienoyl)-sn-glycero-3-phosphocholine [inside] => ADP [inside] + Phosphate [inside] + H+ [inside] + 1-(13Z,16Z-docosadienoyl)-2-(9Z,12Z,15Z-octadecatrienoyl)-sn-glycero-3-phosphocholine [outside]
  Mg2+-ATPase, rxn18310; EC 3.6.3.1; dG'0 -6.3 +/- 0.1 kcal/mol (eQuilibrator); MetaCyc 3.6.3.1-RXN; also called ATP phosphohydrolase (phospholipid-flipping); aminophospholipid-transporting ATPase; flippase; phospholipid-translocating ATPase
H2O [inside] + ATP [inside] + 1-20:0-2-18:2-phosphatidylethanolamine [inside] => ADP [inside] + Phosphate [inside] + H+ [inside] + 1-20:0-2-18:2-phosphatidylethanolamine [outside]
  Mg2+-ATPase, rxn18311; EC 3.6.3.1; dG'0 -6.3 +/- 0.1 kcal/mol (eQuilibrator); MetaCyc 3.6.3.1-RXN; also called ATP phosphohydrolase (phospholipid-flipping); aminophospholipid-transporting ATPase; flippase; phospholipid-translocating ATPase
H2O [inside] + ATP [inside] + 1-(11Z-eicosenoyl)-2-(9Z,12Z-octadecadienoyl)-sn-glycero-3-phosphoethanolamine [inside] => ADP [inside] + Phosphate [inside] + H+ [inside] + 1-(11Z-eicosenoyl)-2-(9Z,12Z-octadecadienoyl)-sn-glycero-3-phosphoethanolamine [outside]
  Mg2+-ATPase, rxn18312; EC 3.6.3.1; dG'0 -6.3 +/- 0.1 kcal/mol (eQuilibrator); MetaCyc 3.6.3.1-RXN; also called ATP phosphohydrolase (phospholipid-flipping); aminophospholipid-transporting ATPase; flippase; phospholipid-translocating ATPase
H2O [inside] + ATP [inside] + 1-20:0-2-18:3-phosphatidylethanolamine [inside] => ADP [inside] + Phosphate [inside] + H+ [inside] + 1-20:0-2-18:3-phosphatidylethanolamine [outside]
  Mg2+-ATPase, rxn18313; EC 3.6.3.1; dG'0 -6.3 +/- 0.1 kcal/mol (eQuilibrator); MetaCyc 3.6.3.1-RXN; also called ATP phosphohydrolase (phospholipid-flipping); aminophospholipid-transporting ATPase; flippase; phospholipid-translocating ATPase
H2O [inside] + ATP [inside] + 1-(11Z-eicosenoyl)-2-(9Z,12Z,15Z-octadecatrienoyl)-sn-glycero-3-phosphoethanolamine [inside] => ADP [inside] + Phosphate [inside] + H+ [inside] + 1-(11Z-eicosenoyl)-2-(9Z,12Z,15Z-octadecatrienoyl)-sn-glycero-3-phosphoethanolamine [outside]
  Mg2+-ATPase, rxn18314; EC 3.6.3.1; dG'0 -6.3 +/- 0.1 kcal/mol (eQuilibrator); MetaCyc 3.6.3.1-RXN; also called ATP phosphohydrolase (phospholipid-flipping); aminophospholipid-transporting ATPase; flippase; phospholipid-translocating ATPase
H2O [inside] + ATP [inside] + 1-(11Z,14Z-eicosadienoyl)-2-(9Z,12Z-octadecadienoyl)-sn-glycero-3-phosphoethanolamine [inside] => ADP [inside] + Phosphate [inside] + H+ [inside] + 1-(11Z,14Z-eicosadienoyl)-2-(9Z,12Z-octadecadienoyl)-sn-glycero-3-phosphoethanolamine [outside]
  Mg2+-ATPase, rxn18315; EC 3.6.3.1; dG'0 -6.3 +/- 0.1 kcal/mol (eQuilibrator); MetaCyc 3.6.3.1-RXN; also called ATP phosphohydrolase (phospholipid-flipping); aminophospholipid-transporting ATPase; flippase; phospholipid-translocating ATPase
H2O [inside] + ATP [inside] + 1-(11Z,14Z-eicosadienoyl)-2-(9Z,12Z,15Z-octadecatrienoyl)-sn-glycero-3-phosphoethanolamine [inside] => ADP [inside] + Phosphate [inside] + H+ [inside] + 1-(11Z,14Z-eicosadienoyl)-2-(9Z,12Z,15Z-octadecatrienoyl)-sn-glycero-3-phosphoethanolamine [outside]
  Mg2+-ATPase, rxn18316; EC 3.6.3.1; dG'0 -6.3 +/- 0.1 kcal/mol (eQuilibrator); MetaCyc 3.6.3.1-RXN; also called ATP phosphohydrolase (phospholipid-flipping); aminophospholipid-transporting ATPase; flippase; phospholipid-translocating ATPase
H2O [inside] + ATP [inside] + 1-(11Z,14Z,17Z-eicosatrienoyl)-2-(9Z,12Z,15Z-octadecatrienoyl)-sn-glycero-3-phosphoethanolamine [inside] => ADP [inside] + Phosphate [inside] + H+ [inside] + 1-(11Z,14Z,17Z-eicosatrienoyl)-2-(9Z,12Z,15Z-octadecatrienoyl)-sn-glycero-3-phosphoethanolamine [outside]
  Mg2+-ATPase, rxn18317; EC 3.6.3.1; dG'0 -6.3 +/- 0.1 kcal/mol (eQuilibrator); MetaCyc 3.6.3.1-RXN; also called ATP phosphohydrolase (phospholipid-flipping); aminophospholipid-transporting ATPase; flippase; phospholipid-translocating ATPase
H2O [inside] + ATP [inside] + 1-22:0-2-18:2-phosphatidylethanolamine [inside] => ADP [inside] + Phosphate [inside] + H+ [inside] + 1-22:0-2-18:2-phosphatidylethanolamine [outside]
  Mg2+-ATPase, rxn18318; EC 3.6.3.1; dG'0 -6.3 +/- 0.1 kcal/mol (eQuilibrator); MetaCyc 3.6.3.1-RXN; also called ATP phosphohydrolase (phospholipid-flipping); aminophospholipid-transporting ATPase; flippase; phospholipid-translocating ATPase
H2O [inside] + ATP [inside] + 1-22:0-2-18:3-phosphatidylethanolamine [inside] => ADP [inside] + Phosphate [inside] + H+ [inside] + 1-22:0-2-18:3-phosphatidylethanolamine [outside]
  Mg2+-ATPase, rxn18319; EC 3.6.3.1; dG'0 -6.3 +/- 0.1 kcal/mol (eQuilibrator); MetaCyc 3.6.3.1-RXN; also called ATP phosphohydrolase (phospholipid-flipping); aminophospholipid-transporting ATPase; flippase; phospholipid-translocating ATPase
H2O [inside] + ATP [inside] + 1-24:0-2-18:2-phosphatidylethanolamine [inside] => ADP [inside] + Phosphate [inside] + H+ [inside] + 1-24:0-2-18:2-phosphatidylethanolamine [outside]
  Mg2+-ATPase, rxn18320; EC 3.6.3.1; dG'0 -6.3 +/- 0.1 kcal/mol (eQuilibrator); MetaCyc 3.6.3.1-RXN; also called ATP phosphohydrolase (phospholipid-flipping); aminophospholipid-transporting ATPase; flippase; phospholipid-translocating ATPase
H2O [inside] + ATP [inside] + 1-24:0-2-18:3-phosphatidylethanolamine [inside] => ADP [inside] + Phosphate [inside] + H+ [inside] + 1-24:0-2-18:3-phosphatidylethanolamine [outside]
  Mg2+-ATPase, rxn18321; EC 3.6.3.1; dG'0 -6.3 +/- 0.1 kcal/mol (eQuilibrator); MetaCyc 3.6.3.1-RXN; also called ATP phosphohydrolase (phospholipid-flipping); aminophospholipid-transporting ATPase; flippase; phospholipid-translocating ATPase
H2O [inside] + ATP [inside] + 1-(15Z-tetracosenoyl)-2-(9Z,12Z-octadecadienoyl)-sn-glycero-3-phosphoethanolamine [inside] => ADP [inside] + Phosphate [inside] + H+ [inside] + 1-(15Z-tetracosenoyl)-2-(9Z,12Z-octadecadienoyl)-sn-glycero-3-phosphoethanolamine [outside]
  Mg2+-ATPase, rxn18322; EC 3.6.3.1; dG'0 -6.3 +/- 0.1 kcal/mol (eQuilibrator); MetaCyc 3.6.3.1-RXN; also called ATP phosphohydrolase (phospholipid-flipping); aminophospholipid-transporting ATPase; flippase; phospholipid-translocating ATPase
H2O [inside] + ATP [inside] + 1-(15Z-tetracosenoyl)-2-(9Z,12Z,15Z-octadecatrienoyl)-sn-glycero-3-phosphoethanolamine [inside] => ADP [inside] + Phosphate [inside] + H+ [inside] + 1-(15Z-tetracosenoyl)-2-(9Z,12Z,15Z-octadecatrienoyl)-sn-glycero-3-phosphoethanolamine [outside]
  Mg2+-ATPase, rxn18323; EC 3.6.3.1; dG'0 -6.3 +/- 0.1 kcal/mol (eQuilibrator); MetaCyc 3.6.3.1-RXN; also called ATP phosphohydrolase (phospholipid-flipping); aminophospholipid-transporting ATPase; flippase; phospholipid-translocating ATPase
H2O [inside] + ATP [inside] + 1-20:0-2-18:1-phosphatidylserine [inside] => ADP [inside] + Phosphate [inside] + H+ [inside] + 1-20:0-2-18:1-phosphatidylserine [outside]
  Mg2+-ATPase, rxn18324; EC 3.6.3.1; dG'0 -6.3 +/- 0.1 kcal/mol (eQuilibrator); MetaCyc 3.6.3.1-RXN; also called ATP phosphohydrolase (phospholipid-flipping); aminophospholipid-transporting ATPase; flippase; phospholipid-translocating ATPase
H2O [inside] + ATP [inside] + 1-20:0-2-18:2-phosphatidylserine [inside] => ADP [inside] + Phosphate [inside] + H+ [inside] + 1-20:0-2-18:2-phosphatidylserine [outside]
  Mg2+-ATPase, rxn18325; EC 3.6.3.1; dG'0 -6.3 +/- 0.1 kcal/mol (eQuilibrator); MetaCyc 3.6.3.1-RXN; also called ATP phosphohydrolase (phospholipid-flipping); aminophospholipid-transporting ATPase; flippase; phospholipid-translocating ATPase
H2O [inside] + ATP [inside] + 1-20:0-2-18:3-phosphatidylserine [inside] => ADP [inside] + Phosphate [inside] + H+ [inside] + 1-20:0-2-18:3-phosphatidylserine [outside]
  Mg2+-ATPase, rxn18326; EC 3.6.3.1; dG'0 -6.3 +/- 0.1 kcal/mol (eQuilibrator); MetaCyc 3.6.3.1-RXN; also called ATP phosphohydrolase (phospholipid-flipping); aminophospholipid-transporting ATPase; flippase; phospholipid-translocating ATPase
H2O [inside] + ATP [inside] + 1-(11Z-eicosenoyl)-2-(9Z,12Z-octadecadienoyl)-sn-glycero-3-phosphoserine [inside] => ADP [inside] + Phosphate [inside] + H+ [inside] + 1-(11Z-eicosenoyl)-2-(9Z,12Z-octadecadienoyl)-sn-glycero-3-phosphoserine [outside]
  Mg2+-ATPase, rxn18327; EC 3.6.3.1; dG'0 -6.3 +/- 0.1 kcal/mol (eQuilibrator); MetaCyc 3.6.3.1-RXN; also called ATP phosphohydrolase (phospholipid-flipping); aminophospholipid-transporting ATPase; flippase; phospholipid-translocating ATPase
H2O [inside] + ATP [inside] + 1-(11Z-eicosenoyl)-2-(9Z,12Z,15Z-octadecadienoyl)-sn-glycero-3-phosphoserine [inside] => ADP [inside] + Phosphate [inside] + H+ [inside] + 1-(11Z-eicosenoyl)-2-(9Z,12Z,15Z-octadecadienoyl)-sn-glycero-3-phosphoserine [outside]
  Mg2+-ATPase, rxn18328; EC 3.6.3.1; dG'0 -6.3 +/- 0.1 kcal/mol (eQuilibrator); MetaCyc 3.6.3.1-RXN; also called ATP phosphohydrolase (phospholipid-flipping); aminophospholipid-transporting ATPase; flippase; phospholipid-translocating ATPase
H2O [inside] + ATP [inside] + 1-(11Z,14Z-eicosadienoyl)-2-(9Z,12Z-octadecatrienoyl)-sn-glycero-3-phosphoserine [inside] => ADP [inside] + Phosphate [inside] + H+ [inside] + 1-(11Z,14Z-eicosadienoyl)-2-(9Z,12Z-octadecatrienoyl)-sn-glycero-3-phosphoserine [outside]
  Mg2+-ATPase, rxn18329; EC 3.6.3.1; dG'0 -6.3 +/- 0.1 kcal/mol (eQuilibrator); MetaCyc 3.6.3.1-RXN; also called ATP phosphohydrolase (phospholipid-flipping); aminophospholipid-transporting ATPase; flippase; phospholipid-translocating ATPase
H2O [inside] + ATP [inside] + 1-(11Z,14Z-eicosadienoyl)-2-(9Z,12Z,15Z-octadecadienoyl)-sn-glycero-3-phosphoserine [inside] => ADP [inside] + Phosphate [inside] + H+ [inside] + 1-(11Z,14Z-eicosadienoyl)-2-(9Z,12Z,15Z-octadecadienoyl)-sn-glycero-3-phosphoserine [outside]
  Mg2+-ATPase, rxn18330; EC 3.6.3.1; dG'0 -6.3 +/- 0.1 kcal/mol (eQuilibrator); MetaCyc 3.6.3.1-RXN; also called ATP phosphohydrolase (phospholipid-flipping); aminophospholipid-transporting ATPase; flippase; phospholipid-translocating ATPase
H2O [inside] + ATP [inside] + 1-(11Z,14Z,17Z-eicosatrienoyl)-2-(9Z,12Z,15Z-octadecadienoyl)-sn-glycero-3-phosphoserine [inside] => ADP [inside] + Phosphate [inside] + H+ [inside] + 1-(11Z,14Z,17Z-eicosatrienoyl)-2-(9Z,12Z,15Z-octadecadienoyl)-sn-glycero-3-phosphoserine [outside]
  Mg2+-ATPase, rxn18331; EC 3.6.3.1; dG'0 -6.3 +/- 0.1 kcal/mol (eQuilibrator); MetaCyc 3.6.3.1-RXN; also called ATP phosphohydrolase (phospholipid-flipping); aminophospholipid-transporting ATPase; flippase; phospholipid-translocating ATPase
H2O [inside] + ATP [inside] + 1-22:0-2-18:1-phosphatidylserine [inside] => ADP [inside] + Phosphate [inside] + H+ [inside] + 1-22:0-2-18:1-phosphatidylserine [outside]
  Mg2+-ATPase, rxn18332; EC 3.6.3.1; dG'0 -6.3 +/- 0.1 kcal/mol (eQuilibrator); MetaCyc 3.6.3.1-RXN; also called ATP phosphohydrolase (phospholipid-flipping); aminophospholipid-transporting ATPase; flippase; phospholipid-translocating ATPase
H2O [inside] + ATP [inside] + 1-22:0-2-18:2-phosphatidylserine [inside] => ADP [inside] + Phosphate [inside] + H+ [inside] + 1-22:0-2-18:2-phosphatidylserine [outside]
  Mg2+-ATPase, rxn18333; EC 3.6.3.1; dG'0 -6.3 +/- 0.1 kcal/mol (eQuilibrator); MetaCyc 3.6.3.1-RXN; also called ATP phosphohydrolase (phospholipid-flipping); aminophospholipid-transporting ATPase; flippase; phospholipid-translocating ATPase
H2O [inside] + ATP [inside] + 1-22:0-2-18:3-phosphatidylserine [inside] => ADP [inside] + Phosphate [inside] + H+ [inside] + 1-22:0-2-18:3-phosphatidylserine [outside]
  Mg2+-ATPase, rxn18334; EC 3.6.3.1; dG'0 -6.3 +/- 0.1 kcal/mol (eQuilibrator); MetaCyc 3.6.3.1-RXN; also called ATP phosphohydrolase (phospholipid-flipping); aminophospholipid-transporting ATPase; flippase; phospholipid-translocating ATPase
H2O [inside] + ATP [inside] + 1-(13Z-docosenoyl)-2-(9Z,12Z,15Z-octadecadienoyl)-sn-glycero-3-phosphoserine [inside] => ADP [inside] + Phosphate [inside] + H+ [inside] + 1-(13Z-docosenoyl)-2-(9Z,12Z,15Z-octadecadienoyl)-sn-glycero-3-phosphoserine [outside]
  Mg2+-ATPase, rxn18335; EC 3.6.3.1; dG'0 -6.3 +/- 0.1 kcal/mol (eQuilibrator); MetaCyc 3.6.3.1-RXN; also called ATP phosphohydrolase (phospholipid-flipping); aminophospholipid-transporting ATPase; flippase; phospholipid-translocating ATPase
H2O [inside] + ATP [inside] + 1-24:0-2-18:1-phosphatidylserine [inside] => ADP [inside] + Phosphate [inside] + H+ [inside] + 1-24:0-2-18:1-phosphatidylserine [outside]
  Mg2+-ATPase, rxn18336; EC 3.6.3.1; dG'0 -6.3 +/- 0.1 kcal/mol (eQuilibrator); MetaCyc 3.6.3.1-RXN; also called ATP phosphohydrolase (phospholipid-flipping); aminophospholipid-transporting ATPase; flippase; phospholipid-translocating ATPase
H2O [inside] + ATP [inside] + 1-24:0-2-18:2-phosphatidylserine [inside] => ADP [inside] + Phosphate [inside] + H+ [inside] + 1-24:0-2-18:2-phosphatidylserine [outside]
  Mg2+-ATPase, rxn18337; EC 3.6.3.1; dG'0 -6.3 +/- 0.1 kcal/mol (eQuilibrator); MetaCyc 3.6.3.1-RXN; also called ATP phosphohydrolase (phospholipid-flipping); aminophospholipid-transporting ATPase; flippase; phospholipid-translocating ATPase
H2O [inside] + ATP [inside] + 1-24:0-2-18:3-phosphatidylserine [inside] => ADP [inside] + Phosphate [inside] + H+ [inside] + 1-24:0-2-18:3-phosphatidylserine [outside]
  Mg2+-ATPase, rxn18338; EC 3.6.3.1; dG'0 -6.3 +/- 0.1 kcal/mol (eQuilibrator); MetaCyc 3.6.3.1-RXN; also called ATP phosphohydrolase (phospholipid-flipping); aminophospholipid-transporting ATPase; flippase; phospholipid-translocating ATPase
H2O [inside] + ATP [inside] + 1-(15Z-tetracosenoyl)-2-(9Z,12Z-octadecadienoyl)-sn-glycero-3-phosphoserine [inside] => ADP [inside] + Phosphate [inside] + H+ [inside] + 1-(15Z-tetracosenoyl)-2-(9Z,12Z-octadecadienoyl)-sn-glycero-3-phosphoserine [outside]
  Mg2+-ATPase, rxn18339; EC 3.6.3.1; dG'0 -6.3 +/- 0.1 kcal/mol (eQuilibrator); MetaCyc 3.6.3.1-RXN; also called ATP phosphohydrolase (phospholipid-flipping); aminophospholipid-transporting ATPase; flippase; phospholipid-translocating ATPase
H2O [inside] + ATP [inside] + 1-26:0-2-18:2-phosphatidylserine [inside] => ADP [inside] + Phosphate [inside] + H+ [inside] + 1-26:0-2-18:2-phosphatidylserine [outside]
  Mg2+-ATPase, rxn18340; EC 3.6.3.1; dG'0 -6.3 +/- 0.1 kcal/mol (eQuilibrator); MetaCyc 3.6.3.1-RXN; also called ATP phosphohydrolase (phospholipid-flipping); aminophospholipid-transporting ATPase; flippase; phospholipid-translocating ATPase
H2O [inside] + ATP [inside] + 1-26:0-2-18:3-phosphatidylserine [inside] => ADP [inside] + Phosphate [inside] + H+ [inside] + 1-26:0-2-18:3-phosphatidylserine [outside]
  Mg2+-ATPase, rxn18341; EC 3.6.3.1; dG'0 -6.3 +/- 0.1 kcal/mol (eQuilibrator); MetaCyc 3.6.3.1-RXN; also called ATP phosphohydrolase (phospholipid-flipping); aminophospholipid-transporting ATPase; flippase; phospholipid-translocating ATPase
H2O [inside] + ATP [inside] + 1-(15Z-tetracosenoyl)-2-(9Z,12Z,15Z-octadecadienoyl)-sn-glycero-3-phosphoserine [inside] => ADP [inside] + Phosphate [inside] + H+ [inside] + 1-(15Z-tetracosenoyl)-2-(9Z,12Z,15Z-octadecadienoyl)-sn-glycero-3-phosphoserine [outside]
  Mg2+-ATPase, rxn18342; EC 3.6.3.1; dG'0 -6.3 +/- 0.1 kcal/mol (eQuilibrator); MetaCyc 3.6.3.1-RXN; also called ATP phosphohydrolase (phospholipid-flipping); aminophospholipid-transporting ATPase; flippase; phospholipid-translocating ATPase
H2O [inside] + ATP [inside] + dipalmitoyl phosphatidate [inside] => ADP [inside] + Phosphate [inside] + H+ [inside] + dipalmitoyl phosphatidate [outside]
  Mg2+-ATPase, rxn18343; EC 3.6.3.1; dG'0 -6.3 +/- 0.1 kcal/mol (eQuilibrator); MetaCyc 3.6.3.1-RXN; also called ATP phosphohydrolase (phospholipid-flipping); aminophospholipid-transporting ATPase; flippase; phospholipid-translocating ATPase
H2O [inside] + ATP [inside] + distearoyl phosphatidate [inside] => ADP [inside] + Phosphate [inside] + H+ [inside] + distearoyl phosphatidate [outside]
  Mg2+-ATPase, rxn18344; EC 3.6.3.1; dG'0 -6.3 +/- 0.1 kcal/mol (eQuilibrator); MetaCyc 3.6.3.1-RXN; also called ATP phosphohydrolase (phospholipid-flipping); aminophospholipid-transporting ATPase; flippase; phospholipid-translocating ATPase
H2O [inside] + ATP [inside] + 1-octadecanoyl-sn-glycerol 3-phosphate [inside] => ADP [inside] + Phosphate [inside] + H+ [inside] + 1-octadecanoyl-sn-glycerol 3-phosphate [outside]
  Mg2+-ATPase, rxn18345; EC 3.6.3.1; dG'0 -6.3 +/- 0.1 kcal/mol (eQuilibrator); MetaCyc 3.6.3.1-RXN; also called ATP phosphohydrolase (phospholipid-flipping); aminophospholipid-transporting ATPase; flippase; phospholipid-translocating ATPase
H2O [inside] + ATP [inside] + 2-14:0-lysoPG [inside] => ADP [inside] + Phosphate [inside] + H+ [inside] + 2-14:0-lysoPG [outside]
  Mg2+-ATPase, rxn18346; EC 3.6.3.1; dG'0 -6.3 +/- 0.1 kcal/mol (eQuilibrator); MetaCyc 3.6.3.1-RXN; also called ATP phosphohydrolase (phospholipid-flipping); aminophospholipid-transporting ATPase; flippase; phospholipid-translocating ATPase
H2O [inside] + ATP [inside] + 2-12:0-lysoPG [inside] => ADP [inside] + Phosphate [inside] + H+ [inside] + 2-12:0-lysoPG [outside]
  Mg2+-ATPase, rxn18347; EC 3.6.3.1; dG'0 -6.3 +/- 0.1 kcal/mol (eQuilibrator); MetaCyc 3.6.3.1-RXN; also called ATP phosphohydrolase (phospholipid-flipping); aminophospholipid-transporting ATPase; flippase; phospholipid-translocating ATPase
H2O [inside] + ATP [inside] + Phosphatidylglycerophosphate (dihexadec-9-enoyl, n-C16:1) [inside] => ADP [inside] + Phosphate [inside] + H+ [inside] + Phosphatidylglycerophosphate (dihexadec-9-enoyl, n-C16:1) [outside]
  Mg2+-ATPase, rxn18348; EC 3.6.3.1; dG'0 -6.3 +/- 0.1 kcal/mol (eQuilibrator); MetaCyc 3.6.3.1-RXN; also called ATP phosphohydrolase (phospholipid-flipping); aminophospholipid-transporting ATPase; flippase; phospholipid-translocating ATPase
H2O [inside] + ATP [inside] + phosphatidylglycerol (dihexadec-9-enoyl, n-C16:1) [inside] => ADP [inside] + Phosphate [inside] + H+ [inside] + phosphatidylglycerol (dihexadec-9-enoyl, n-C16:1) [outside]
  Mg2+-ATPase, rxn18349; EC 3.6.3.1; dG'0 -6.3 +/- 0.1 kcal/mol (eQuilibrator); MetaCyc 3.6.3.1-RXN; also called ATP phosphohydrolase (phospholipid-flipping); aminophospholipid-transporting ATPase; flippase; phospholipid-translocating ATPase
H2O [inside] + ATP [inside] + dipalmitoyl-L-1-phosphatidyl-inositol [inside] => ADP [inside] + Phosphate [inside] + H+ [inside] + dipalmitoyl-L-1-phosphatidyl-inositol [outside]
  Mg2+-ATPase, rxn18350; EC 3.6.3.1; dG'0 -6.3 +/- 0.1 kcal/mol (eQuilibrator); MetaCyc 3.6.3.1-RXN; also called ATP phosphohydrolase (phospholipid-flipping); aminophospholipid-transporting ATPase; flippase; phospholipid-translocating ATPase
H2O [inside] + ATP [inside] + dipalmitoyl-1-phosphatidyl-1D-myo-inositol 4-phosphate [inside] => ADP [inside] + Phosphate [inside] + H+ [inside] + dipalmitoyl-1-phosphatidyl-1D-myo-inositol 4-phosphate [outside]
  Mg2+-ATPase, rxn18351; EC 3.6.3.1; dG'0 -6.3 +/- 0.1 kcal/mol (eQuilibrator); MetaCyc 3.6.3.1-RXN; also called ATP phosphohydrolase (phospholipid-flipping); aminophospholipid-transporting ATPase; flippase; phospholipid-translocating ATPase
H2O [inside] + ATP [inside] + phosphatidylglycerophosphate (1-18:1(9Z), 2-16:1) [inside] => ADP [inside] + Phosphate [inside] + H+ [inside] + phosphatidylglycerophosphate (1-18:1(9Z), 2-16:1) [outside]
  Mg2+-ATPase, rxn18352; EC 3.6.3.1; dG'0 -6.3 +/- 0.1 kcal/mol (eQuilibrator); MetaCyc 3.6.3.1-RXN; also called ATP phosphohydrolase (phospholipid-flipping); aminophospholipid-transporting ATPase; flippase; phospholipid-translocating ATPase
H2O [inside] + ATP [inside] + (2-{[2,3-bis(octadecanoyloxy)propyl phosphonato]oxy}ethyl)trimethylazanium [inside] => ADP [inside] + Phosphate [inside] + H+ [inside] + (2-{[2,3-bis(octadecanoyloxy)propyl phosphonato]oxy}ethyl)trimethylazanium [outside]
  Mg2+-ATPase, rxn18353; EC 3.6.3.1; dG'0 -6.3 +/- 0.1 kcal/mol (eQuilibrator); MetaCyc 3.6.3.1-RXN; also called ATP phosphohydrolase (phospholipid-flipping); aminophospholipid-transporting ATPase; flippase; phospholipid-translocating ATPase
H2O [inside] + ATP [inside] + 1-Acyl-sn-glycerol 3-phosphate [inside] => ADP [inside] + Phosphate [inside] + H+ [inside] + 1-Acyl-sn-glycerol 3-phosphate [outside]
  Mg2+-ATPase, rxn18354; EC 3.6.3.1; dG'0 -6.3 +/- 0.1 kcal/mol (eQuilibrator); MetaCyc 3.6.3.1-RXN; also called ATP phosphohydrolase (phospholipid-flipping); aminophospholipid-transporting ATPase; flippase; phospholipid-translocating ATPase
H2O [inside] + ATP [inside] + 1-(9Z-hexadecenoyl)-glycero-3-phosphate [inside] => ADP [inside] + Phosphate [inside] + H+ [inside] + 1-(9Z-hexadecenoyl)-glycero-3-phosphate [outside]
  Mg2+-ATPase, rxn27583; EC 3.6.3.1; dG'0 -6.3 +/- 0.1 kcal/mol (eQuilibrator); also called Flippase; Phospholipid-transporting ATPase
H2O [inside] + ATP [inside] + 1-18:1(9Z)-2-18:1(9Z)-phosphatidylglycerophosphate [inside] => ADP [inside] + Phosphate [inside] + H+ [inside] + 1-18:1(9Z)-2-18:1(9Z)-phosphatidylglycerophosphate [outside]
  Mg2+-ATPase, rxn27584; EC 3.6.3.1; dG'0 -6.3 +/- 0.1 kcal/mol (eQuilibrator); also called Flippase; Phospholipid-transporting ATPase
H2O [inside] + ATP [inside] + all-trans-Heptaprenyl diphosphate [inside] => ADP [inside] + Phosphate [inside] + H+ [inside] + all-trans-Heptaprenyl diphosphate [outside]
  3.6.3.1-RXN.ce.maizeexp.ALL-TRANS-HEPTAPRENYL-DIPHOSPHATE_ALL-TRANS-HEPTAPRENYL-DIPHOSPHATE, rxn37982; EC 3.6.3.1; dG'0 -6.3 +/- 0.1 kcal/mol (eQuilibrator)
H2O [inside] + ATP [inside] + all-trans-Hexaprenyl diphosphate [inside] => ADP [inside] + Phosphate [inside] + H+ [inside] + all-trans-Hexaprenyl diphosphate [outside]
  3.6.3.1-RXN.ce.maizeexp.ALL-TRANS-HEXAPRENYL-DIPHOSPHATE_ALL-TRANS-HEXAPRENYL-DIPHOSPHATE, rxn37983; EC 3.6.3.1; dG'0 -6.3 +/- 0.1 kcal/mol (eQuilibrator)
H2O [inside] + ATP [inside] + pendp [inside] => ADP [inside] + Phosphate [inside] + H+ [inside] + pendp [outside]
  3.6.3.1-RXN.ce.maizeexp.ALL-TRANS-PENTAPRENYL-DIPHOSPHATE_ALL-TRANS-PENTAPRENYL-DIPHOSPHATE, rxn37984; EC 3.6.3.1; dG'0 -6.3 +/- 0.1 kcal/mol (eQuilibrator)
H2O [inside] + ATP [inside] + all-trans-Decaprenyl diphosphate [inside] => ADP [inside] + Phosphate [inside] + H+ [inside] + all-trans-Decaprenyl diphosphate [outside]
  3.6.3.1-RXN.ce.maizeexp.CPD-9610_CPD-9610, rxn37985; EC 3.6.3.1; dG'0 -6.3 +/- 0.1 kcal/mol (eQuilibrator)
H2O [inside] + ATP [inside] + di-trans,poly-cis-Undecaprenyl phosphate [inside] => ADP [inside] + Phosphate [inside] + H+ [inside] + di-trans,poly-cis-Undecaprenyl phosphate [outside]
  3.6.3.1-RXN.ce.maizeexp.CPD-9646_CPD-9646, rxn37986; EC 3.6.3.1; dG'0 -6.3 +/- 0.1 kcal/mol (eQuilibrator)
H2O [inside] + ATP [inside] + Farnesyldiphosphate [inside] => ADP [inside] + Phosphate [inside] + H+ [inside] + Farnesyldiphosphate [outside]
  3.6.3.1-RXN.ce.maizeexp.FARNESYL-PP_FARNESYL-PP, rxn37987; EC 3.6.3.1; dG'0 -6.3 +/- 0.1 kcal/mol (eQuilibrator)
H2O [inside] + ATP [inside] + Geranylgeranyl diphosphate [inside] => ADP [inside] + Phosphate [inside] + H+ [inside] + Geranylgeranyl diphosphate [outside]
  3.6.3.1-RXN.ce.maizeexp.GERANYLGERANYL-PP_GERANYLGERANYL-PP, rxn37988; EC 3.6.3.1; dG'0 -6.3 +/- 0.1 kcal/mol (eQuilibrator)
H2O [inside] + ATP [inside] + Farnesylfarnesylgeraniol [inside] => ADP [inside] + Phosphate [inside] + H+ [inside] + Farnesylfarnesylgeraniol [outside]
  3.6.3.1-RXN.ce.maizeexp.OCTAPRENYL-DIPHOSPHATE_OCTAPRENYL-DIPHOSPHATE, rxn37989; EC 3.6.3.1; dG'0 -6.3 +/- 0.1 kcal/mol (eQuilibrator)
H2O [inside] + ATP [inside] + Solanesyl diphosphate [inside] => ADP [inside] + Phosphate [inside] + H+ [inside] + Solanesyl diphosphate [outside]
  3.6.3.1-RXN.ce.maizeexp.SOLANESYL-PYROPHOSPHATE_SOLANESYL-PYROPHOSPHATE, rxn37990; EC 3.6.3.1; dG'0 -6.3 +/- 0.1 kcal/mol (eQuilibrator)
H2O [inside] + ATP [inside] + Bactoprenyl diphosphate [inside] => ADP [inside] + Phosphate [inside] + H+ [inside] + Bactoprenyl diphosphate [outside]
  3.6.3.1-RXN.ce.maizeexp.UNDECAPRENYL-DIPHOSPHATE_UNDECAPRENYL-DIPHOSPHATE, rxn37991; EC 3.6.3.1; dG'0 -6.3 +/- 0.1 kcal/mol (eQuilibrator)
H2O [inside] + ATP [inside] + Mg [outside] => ADP [inside] + Phosphate [inside] + H+ [inside] + Mg [inside]
  Mg2+-importing ATPase, rxn08924; EC 3.6.3.2, 7.2.2.m; dG'0 -6.3 +/- 0.1 kcal/mol (eQuilibrator); MetaCyc 3.6.3.2-RXN, TRANS-RXN-250; BiGG MG2abc, MG2abci, MG2uabcpp, MGt, Mg2abc; Rhea 10260, 10261, 10262, 10263; also called ATP phosphohydrolase (Mg2+-importing); Magnesium (Mg+2) ABC transporter (ubtake); Magnesium transport; Magnesium-translocating P-type ATPase
H2O [inside] + ATP [inside] + Mg [outside] => ADP [inside] + Phosphate [inside] + H+ [inside] + Mg [inside]
  ATP phosphohydrolase (Mg2+-importing), rxn10571; EC 3.6.3.2, 7.2.2.m; dG'0 -6.3 +/- 0.1 kcal/mol (eQuilibrator); MetaCyc 3.6.3.2-RXN, TRANS-RXN-250; BiGG MG2abc, MG2abci, MG2uabcpp, MGt, Mg2abc; Rhea 10260, 10261, 10262, 10263; also called Magnesium (Mg+2) ABC transporter (ubtake); Magnesium transport; Magnesium-translocating P-type ATPase; Mg2+-importing ATPase; obsolete duplicate of rxn08924
H2O [inside] + ATP [inside] + Cd2+ [inside] => ADP [inside] + Phosphate [inside] + H+ [inside] + Cd2+ [outside]
  Cadmium-translocating P-type ATPase, rxn05516; EC 3.6.3.3, 3.6.3.46, 3.A.3.-.-; dG'0 -6.3 +/- 0.1 kcal/mol (eQuilibrator); MetaCyc 3.6.3.3-RXN, 3.6.3.46-RXN, RXN-21035; BiGG CD2abc1, CD2abcpp; Rhea 12132, 12133, 12134, 12135; also called ATP phosphohydrolase (Cd2+-exporting); ATP phosphohydrolase (heavy-metal-exporting); Cadmium (Cd+2) ABC transporter; Cd2+-exporting ATPase
H2O [inside] + ATP [inside] + Cd2+ [inside] => ADP [inside] + Phosphate [inside] + H+ [inside] + Cd2+ [outside]
  Cadmium (Cd+2) ABC transporter (periplasm), rxn08195; EC 3.6.3.3, 3.6.3.46, 3.A.3.-.-; dG'0 -6.3 +/- 0.1 kcal/mol (eQuilibrator); MetaCyc 3.6.3.3-RXN, 3.6.3.46-RXN, RXN-21035; BiGG CD2abc1, CD2abcpp; Rhea 12132, 12133, 12134, 12135; also called ATP phosphohydrolase (Cd2+-exporting); ATP phosphohydrolase (heavy-metal-exporting); Cadmium (Cd+2) ABC transporter; Cadmium-translocating P-type ATPase; obsolete duplicate of rxn05516, rxn18898
H2O [inside] + ATP [inside] + Cd2+ [inside] => ADP [inside] + Phosphate [inside] + H+ [inside] + Cd2+ [outside]
  cadmium-transporting ATPase, rxn18898; EC 3.6.3.3, 3.6.3.46, 3.A.3.-.-; dG'0 -6.3 +/- 0.1 kcal/mol (eQuilibrator); MetaCyc 3.6.3.3-RXN, 3.6.3.46-RXN, RXN-21035; BiGG CD2abc1, CD2abcpp; Rhea 12132, 12133, 12134, 12135; also called ATP phosphohydrolase (Cd2+-exporting); ATP phosphohydrolase (heavy-metal-exporting); Cadmium (Cd+2) ABC transporter; Cadmium-translocating P-type ATPase; obsolete duplicate of rxn05516, rxn08195
H2O [inside] + ATP [inside] + Zn2+ [inside] => ADP [inside] + Phosphate [inside] + Zn2+ [outside] + H+ [inside]
  Zn2+-exporting ATPase, rxn09388; EC 3.6.3.5, 7.2.2.j; dG'0 -6.3 +/- 0.1 kcal/mol (eQuilibrator); MetaCyc RXN0-5205; BiGG ZN2abcpp; Rhea 20621, 20622, 20623, 20624; also called ATP phosphohydrolase (Zn2+-exporting); AtHMA4; P1B-type ATPase; RXN0-5205.ce
H2O [inside] + ATP [inside] + Zn2+ [inside] => ADP [inside] + Phosphate [inside] + Zn2+ [outside] + H+ [inside]
  RXN0-5205.ce, rxn13918; EC 3.6.3.5, 7.2.2.j; dG'0 -6.3 +/- 0.1 kcal/mol (eQuilibrator); MetaCyc RXN0-5205; BiGG ZN2abcpp; Rhea 20621, 20622, 20623, 20624; also called ATP phosphohydrolase (Zn2+-exporting); AtHMA4; P1B-type ATPase; Zinc (Zn+2) ABC transporter; obsolete duplicate of rxn09388
H2O [inside] + ATP [inside] => ADP [inside] + Phosphate [inside] + H+ [outside]
  H+-exporting ATPase, rxn09694; EC 3.6.3.6; dG'0 -6.2 +/- 0.0 kcal/mol (openTECR); MetaCyc 3.6.3.6-RXN; BiGG ATPS, PMA1, PMA2, PMP1, PMP2; also called ATP phosphohydrolase; ATP phosphohydrolase (H+-exporting); ATPase 1; proton-translocating ATPase
H2O [inside] + ATP [outside] => ADP [outside] + Phosphate [outside] + H+ [outside]
  Mitochondrial ATP Synthase, rxn33882; EC 3.6.3.6; dG'0 -6.2 +/- 0.0 kcal/mol (openTECR); also called ATP Synthase
H2O [inside] + ATP [outside] => ADP [outside] + Phosphate [outside] + H+ [outside]
  R_REner04_p, rxn34328; EC 3.6.3.6; dG'0 -6.2 +/- 0.0 kcal/mol (openTECR); also called ATP Synthase; obsolete duplicate of rxn33882
H2O [inside] + ATP [inside] + Na+ [inside] => ADP [inside] + Phosphate [inside] + H+ [inside] + Na+ [outside]
  Na(+)-transporting ATPase, rxn05622; EC 3.6.3.7, 7.2.2.1, 7.2.2.3, 7.2.2.4; dG'0 -6.3 +/- 0.1 kcal/mol (eQuilibrator); MetaCyc 3.6.3.15-RXN, 3.6.3.7-RXN, RXN-17739, RXN-19779; BiGG NAabcO; Rhea 14633, 14634, 14635, 14636; also called ATP phosphohydrolase (Na+-exporting); Na+-exporting ATPase; Na+-translocating F-type ATPase; Sodium transport ATPase
H2O [inside] + ATP [inside] + Na+ [inside] => ADP [inside] + Phosphate [inside] + H+ [inside] + Na+ [outside]
  Na+-translocating F-type ATPase, chloroplast, rxn34391; EC 3.6.3.7, 7.2.2.1, 7.2.2.3, 7.2.2.4; dG'0 -6.3 +/- 0.1 kcal/mol (eQuilibrator); MetaCyc 3.6.3.15-RXN, 3.6.3.7-RXN, RXN-17739, RXN-19779; BiGG NAabcO; Rhea 14633, 14634, 14635, 14636; also called ATP phosphohydrolase (Na+-exporting); Na(+)-transporting ATPase; Na+-exporting ATPase; Na+-translocating F-type ATPase; obsolete duplicate of rxn05622, rxn34513
H2O [inside] + ATP [inside] + Na+ [inside] => ADP [inside] + Phosphate [inside] + H+ [inside] + Na+ [outside]
  Na+-translocating F-type ATPase, mitochondrial, rxn34513; EC 3.6.3.7, 7.2.2.1, 7.2.2.3, 7.2.2.4; dG'0 -6.3 +/- 0.1 kcal/mol (eQuilibrator); MetaCyc 3.6.3.15-RXN, 3.6.3.7-RXN, RXN-17739, RXN-19779; BiGG NAabcO; Rhea 14633, 14634, 14635, 14636; also called ATP phosphohydrolase (Na+-exporting); Na(+)-transporting ATPase; Na+-exporting ATPase; Na+-translocating F-type ATPase; obsolete duplicate of rxn05622, rxn34391
H2O [inside] + ATP [inside] + 2 K+ [outside] + 3 Na+ [inside] <=> ADP [inside] + Phosphate [inside] + H+ [inside] + 2 K+ [inside] + 3 Na+ [outside]
  Sodium pump, rxn18910; EC 3.6.3.9, 7.2.2.l; dG'0 -6.3 +/- 0.1 kcal/mol (eQuilibrator); MetaCyc 3.6.3.9-RXN; also called ATP phosphohydrolase (Na+/K+-exchanging); Na(+)/K(+) ATPase; Na(+)/K(+)-exchanging ATPase; Na+/K+-exchanging ATPase
H2O [inside] + ATP [inside] + K+ [outside] => ADP [inside] + Phosphate [inside] + H+ [inside] + K+ [inside]
  K(+)-importing ATPase, rxn08762; EC 3.6.3.10, 3.6.3.12, 7.2.2.d, 7.2.2.t; dG'0 -6.3 +/- 0.1 kcal/mol (eQuilibrator); MetaCyc 3.6.3.10-RXN, 3.6.3.12-RXN, TRANS-RXN-2; BiGG Kabc, Kabcpp; Rhea 16777, 16778, 16779, 16780; also called (K+ + H+)-ATPase; ATP phosphohydrolase (H+/K+-exchanging); H+-K+-ATPase; H+/K+-exchanging ATPase
H2O [inside] + ATP [inside] + K+ [outside] => ADP [inside] + Phosphate [inside] + H+ [inside] + K+ [inside]
  (K++H+)-ATPase, rxn10168; EC 3.6.3.10, 3.6.3.12, 7.2.2.d, 7.2.2.t; dG'0 -6.3 +/- 0.1 kcal/mol (eQuilibrator); MetaCyc 3.6.3.10-RXN, 3.6.3.12-RXN, TRANS-RXN-2; BiGG Kabc, Kabcpp; Rhea 16777, 16778, 16779, 16780; also called (K+ + H+)-ATPase; ATP phosphohydrolase (H+/K+-exchanging); H+-K+-ATPase; H+/K+-exchanging ATPase; obsolete duplicate of rxn08762
H2O [inside] + ATP [inside] + Cl- [outside] => ADP [inside] + Phosphate [inside] + H+ [inside] + Cl- [inside]
  Cl--transporting ATPase, rxn18355; EC 3.6.3.11; dG'0 -6.3 +/- 0.1 kcal/mol (eQuilibrator); MetaCyc 3.6.3.11-RXN; also called ATP phosphohydrolase (Cl--importing); Cl--motive ATPase; Cl--translocating ATPase
ADP [inside] + Phosphate [inside] + 4 H+ [outside] <=> H2O [inside] + ATP [inside] + 3 H+ [inside]
  F(1)-ATPase, rxn08173; EC 3.6.3.14, 7.1.2.2; dG'0 6.2 +/- 0.0 kcal/mol (openTECR); MetaCyc ATPSYN-RXN; BiGG ATPS4r, ATPS4rpp; also called ATP phosphohydrolase (H+-transporting); ATP synthase; ATP synthase (four protons for one ATP); ATPASE
ADP [inside] + Phosphate [inside] + 3 H+ [outside] <=> H2O [inside] + ATP [inside] + 2 H+ [inside]
  ATP synthase, vacuole, rxn09528; EC 3.6.3.14; dG'0 6.2 +/- 0.0 kcal/mol (openTECR); BiGG ATP1, ATPS3g, ATPS3m, ATPS3v; also called ATP synthase; ATP synthase (three protons for one ATP); ATP synthase subunit alpha; ATPS3r
ADP [inside] + Phosphate [inside] + 3 H+ [outside] <=> H2O [inside] + ATP [inside] + 2 H+ [inside]
  ATP synthase subunit alpha, mitochondrial, rxn09529; EC 3.6.3.14; dG'0 6.2 +/- 0.0 kcal/mol (openTECR); BiGG ATP1, ATPS3g, ATPS3m, ATPS3v; also called ATP synthase; ATP synthase (three protons for one ATP); ATP synthase subunit alpha; ATPS3r; obsolete duplicate of rxn09528, rxn09530, rxn13766
ADP [inside] + Phosphate [inside] + 3 H+ [outside] <=> H2O [inside] + ATP [inside] + 2 H+ [inside]
  ATP synthase, Golgi Apparatus, rxn09530; EC 3.6.3.14; dG'0 6.2 +/- 0.0 kcal/mol (openTECR); BiGG ATP1, ATPS3g, ATPS3m, ATPS3v; also called ATP synthase; ATP synthase (three protons for one ATP); ATP synthase subunit alpha; ATPS3r; obsolete duplicate of rxn09528, rxn09529, rxn13766